Organism: Haloarcula marismortui (strain ATCC 43049 / DSM 3752 / JCM 8966 / VKM B-1809) (Halobacterium marismortui)

Member: Putative [LysW]-L-2-aminoadipate/[LysW]-L-glutamate phosphate reductase, gene lysY (rrnAC2678), UniProt Q5UZ50, EC 1.2.1.103, 1.2.1.106
  [amino-group carrier protein]-C-terminal-N-(1-carboxy-5-oxopentan-1-yl)-L-glutamine + phosphate + NADP(+) = [amino-group carrier protein]-C-terminal-N-(1-carboxy-5-phosphooxy-5-oxopentan-1-yl)-L-glutamine + NADPH + H(+) [RHEA:41948]
  [amino-group carrier protein]-C-terminal-gamma-(L-glutamyl-5-semialdehyde)-L-glutamate + phosphate + NADP(+) = [amino-group carrier protein]-C-terminal-gamma-(5-phospho-L-glutamyl)-L-glutamate + NADPH + H(+) [RHEA:52668]
  Location: Cytoplasm
  Evidence for the pathway: by sequence model

Sub-pathway: L-arginine from L-ornithine and carbamoyl phosphate
Step 2 of 3: Argininosuccinate synthase, gene argG (rrnAC2683), UniProt Q5UZ46, EC 6.3.4.5
  L-citrulline + L-aspartate + ATP = 2-(N(omega)-L-arginino)succinate + AMP + diphosphate + H(+) [RHEA:10932]
  Location: Cytoplasm
  Evidence for the pathway: by sequence model
Step 3 of 3: Argininosuccinate lyase, gene argH (rrnAC2681), UniProt Q5UZ47, EC 4.3.2.1
  2-(N(omega)-L-arginino)succinate = fumarate + L-arginine [RHEA:24020]
  Location: Cytoplasm
  Evidence for the pathway: by sequence model

Pathway: L-arginine biosynthesis (amino-acid biosynthesis) in Haloarcula marismortui (strain ATCC 43049 / DSM 3752 / JCM 8966 / VKM B-1809) (Halobacterium marismortui).
